EC 4.1.1.19: arginine decarboxylase (BRENDA) (part 1 of 6)
Reaction: L-arginine = agmatine + CO2
Class: Lyases > Carbon-carbon lyases > Carboxy-lyases
Synonyms: More, Decarboxylase, arginine, L-Arginine decarboxylase, Biosynthetic arginine decarboxylase, Synthetic arginine decarboxylase, bADC, dADC, ADC, ARGDC, arginine decarboxylase, ADC2, pyruvoyl-dependent arginine decraboxylase, PvlArgDC, pyruvoyl-dependent arginine decarboxylase, ADC1, PBCV-1 DC, AtDC2, PaADC1, PaADC2, CPn1032 homolog, AdiA, PpADC, arginine decarboxlase 2, arginine decarboxylase2, acid-induced biodegradative arginine decarboxylase, SpeA, arginine:agmatine exchange system, AaxB protein, protein SSO0536, TK0149, Tk-PdaD, AaxB, HVO_1958, PdaD, AtADC2, SPE2, StADC, PtADC, NtADC1, NtADC2, ClADC, ATADC1, ADC 1, biosynthetic arginine decarboxylase 1, speA1, slr0662, ADC 2, biosynthetic arginine decarboxylase 2, speA2, slr1312, HP0422, SPE1
BRENDA pathways: lysine metabolism; methionine metabolism; polyamine pathway
KEGG pathways: Arginine and proline metabolism; Biosynthesis of secondary metabolites; Cysteine and methionine metabolism; Glutathione metabolism; Lysine degradation; Microbial metabolism in diverse environments; Phenylalanine metabolism; Tropane, piperidine and pyridine alkaloid biosynthesis
MetaCyc pathways: L-arginine degradation III (arginine decarboxylase/agmatinase pathway); L-arginine degradation IV (arginine decarboxylase/agmatine deiminase pathway); L-lysine degradation I; L-lysine degradation X; L-phenylalanine degradation IV (mammalian, via side chain); aminopropylcadaverine biosynthesis; arginine dependent acid resistance; bisucaberin biosynthesis; cadaverine biosynthesis; desferrioxamine B biosynthesis; desferrioxamine E biosynthesis; lupanine biosynthesis; phenylethanol biosynthesis; putrescine biosynthesis I; putrescine biosynthesis II; putrescine biosynthesis III; spermidine biosynthesis I; spermidine biosynthesis III; spermine biosynthesis; superpathway of ornithine degradation

Morris, D.R.; Boeker, E.A. Biosynthetic and biodegradative ornithine and arginine decarboxylases from Escherichia coli (1983), Methods Enzymol., 94, 125-134.
Organisms: Escherichia coli
Natural substrates and products: L-Arg -> ? (2 enzyme forms: a biosynthetic arginine decarboxylase and a degradative arginine decarboxylase. The physiological role of the degradative arginine decarboxylase possibly is the regulation of the environmental pH)
Substrates and products: L-arginine -> agmatine + CO2
Cofactors: pyridoxal 5'-phosphate (stimulates)
Specific activity: 16.4 µmol/min/mg (biosynthetic arginine decarboxylase)
Subunits: decamer (10 * or 1 * 82000, degradative arginine decarboxylase); dimer (2 * or 10 * 82000, degradative arginine decarboxylase); tetramer (4 * 74000, biosynthetic arginine decarboxylase)
Molecular weight: 74000 Da (4 * 74000, biosynthetic arginine decarboxylase); 82000 Da (2 * or 10 * 82000, degradative arginine decarboxylase); 82000 Da (10 * or 1 * 82000, degradative arginine decarboxylase)
pH optimum: 5.2 (degradative arginine decarboxylase); 8.4 (biosynthetic arginine decarboxylase)
Purification: biosynthetic arginine decarboxylase and synthetic arginine decarboxylase

Birecka, H.; Bitonti, A.J.; McCann, P.P. Activities of arginine and ornithine decarboxylases in various plant species (1985), Plant Physiol., 79, 515-519.
Organisms: Avena sativa, Heliotropium angiospermum, Heliotropium indicum, Heliotropium procumbens, Heliotropium spathulatum, Hordeum vulgare, Lactuca sativa, Phaseolus vulgaris, Pisum sativum, Zea mays
Substrates and products: L-arginine -> agmatine + CO2 [Phaseolus vulgaris, Hordeum vulgare, Pisum sativum, Zea mays, Avena sativa, Lactuca sativa, Heliotropium angiospermum, Heliotropium spathulatum, Heliotropium procumbens, Heliotropium indicum]
Inhibitors (-): alpha-difluoromethylarginine [Avena sativa, Heliotropium angiospermum, Heliotropium indicum, Heliotropium procumbens, Heliotropium spathulatum, Hordeum vulgare, Lactuca sativa, Phaseolus vulgaris, Pisum sativum, Zea mays]

Winer, L.; Vinkler, C.; Apelbaum, A. Partial purification and characterization of arginine decarboxylase from avocado fruit, a thermostable enzyme (1984), Plant Physiol., 76, 233-237.
Organisms: Persea americana
Natural substrates and products: L-Arg -> ? (key enzyme in polyamine metabolism of plants)
Substrates and products: L-arginine -> agmatine + CO2
Inhibitors (-): Cu2+ (1 mM, 25% inhibition. 5 mM, 94% inhibition); Fluorescein isothiocyanate (0.09 mM, 40% inhibition); NEM (3 mM, 65% inhibition); Orn; phosphate; spermine (1 mM, 5% inhibition of the enzyme from fully developed fruit, 65% inhibition of the enzyme from the seed coat of 4-week-old fruitlets)
KM: 1.85 mM for L-Arg (enzyme from seed coat of 4-week-old fruitlets); 2.85 mM for L-Arg (enzyme from fully developed fruit)
Specific activity: 0.0023 µmol/min/mg
Source tissue: fruit; seed coat (of both 4-week-old avocado fruitlet and fully developed fruit)
pH optimum: 8-9 (at 60°C)
pH range: 7-11 (pH 7: about 25% of maximal activity, pH 11: 80% of maximal activity)
Temperature optimum: 60 °C (2fold increase in activity after preincubation at 55°C for 10 min)
Storage: -20°C, about 30% loss of activity after 60 d

Smith, T.A. Arginine decarboxylase (oat seedlings) (1983), Methods Enzymol., 94, 176-180.
Organisms: Avena sativa
Substrates and products: L-arginine -> agmatine + CO2
Cofactors: pyridoxal 5'-phosphate (stimulates)
Inhibitors (-): 4-Bromo-3-hydroxybenzoyloxyamine dihydrogen phosphate; canavanine (L-canavanine); D-Arg (1 mM, 60% inhibition)
KM: 0.03 mM for L-Arg
Source tissue: seedling
pH optimum: 7-7.5
Storage: -15°C, 50% loss of activity after 1 week

Cohen, E.; Heimer, Y.M.; Mizrahi, Y. Ornithine decarboxylase and arginine decarboxylase activities in meristematic tissue of tomato and potato plants (1982), Plant Physiol., 70, 544-546.
Organisms: Solanum lycopersicum, Solanum tuberosum
Natural substrates and products: L-Arg -> ? (possibly active in biosynthesis of polyamines required for growth by expansion and differentiation or in synthesis of alkaloids from putrescine) [Solanum tuberosum, Solanum lycopersicum]
Substrates and products: L-arginine -> agmatine + CO2 [Solanum tuberosum, Solanum lycopersicum]
Source tissue: bud [Solanum tuberosum, Solanum lycopersicum]; meristem [Solanum tuberosum, Solanum lycopersicum]; root [Solanum tuberosum, Solanum lycopersicum]

Altman, A.; Friedman, R.; Levin, N. Arginine and ornithine decarboxylase, the polyamine biosynthetic enzymes of mung bean seedlings (1982), Plant Physiol., 69, 876-879.
Organisms: Vigna radiata
Natural substrates and products: L-Arg -> ? (important enzyme in putrescine and polyamine biosynthesis)
Substrates and products: L-arginine -> agmatine + CO2
Activators (+): alpha-difluoromethylornithine
Source tissue: bud; epicotyl; hypocotyl (weak); leaf; root
pH optimum: 7.2
pH range: 4-9 (about 50% of maximal activity at pH 4 and 9)

Choudhuri, M.M.; Ghosh, B. Purification and partial characterization of arginine decarboxylase from rice embryos (Oryza sativa L.) (1982), Agric. Biol. Chem., 46, 739-743.
Organisms: Evernia prunastri, Oryza sativa
Natural substrates and products: L-Arg -> ? (regulatory role in growth and cell division) [Oryza sativa]
Substrates and products: L-arginine -> agmatine + CO2 [Oryza sativa, Evernia prunastri]
Cofactors: pyridoxal 5'-phosphate (cofactor) [Oryza sativa]
Activators (+): gibberellic acid (stimulates) [Oryza sativa]; indoleacetic acid (stimulates) [Oryza sativa]; kinetin (stimulates) [Oryza sativa]
Inhibitors (-): agmatine (10 mM, 57% inhibition) [Oryza sativa]; canavanine [Oryza sativa]; hydroxylamine [Oryza sativa]; methylglyoxal bisguanylhydrazone [Oryza sativa]; Pyridoxine-HCl [Oryza sativa]; spermidine [Oryza sativa]; spermine [Oryza sativa]; urethane [Oryza sativa]
KM: 0.28 mM for L-Arg [Oryza sativa]
Source tissue: seedling [Oryza sativa]
pH optimum: 8 [Oryza sativa]
Temperature optimum: 45 °C [Oryza sativa]

Legaz, E.; Vicente, C. Location of several enzymes of L-arginine catabolism in Evernia prunastri thallus (1981), Z. Naturforsch. C, 36, 692-693.
Organisms: Evernia prunastri
Substrates and products: L-arginine -> agmatine + CO2
Source tissue: mycobiont; phycobiont; thallus

Smith, T.A. Arginine decarboxylase of oat seedlings (1979), Phytochemistry, 18, 1447-1452.
Organisms: Avena sativa
Substrates and products: L-arginine -> agmatine + CO2
Cofactors: pyridoxal 5'-phosphate (stimulates); pyridoxal 5'-phosphate (0.8 mM, stimulates by about 30%)
Activators (+): dithiothreitol (stimulates); EDTA (stimulates); mercaptoethanol (stimulates)
Inhibitors (-): 4-Bromo-3-hydroxybenzoyloxyamine dihydrogen phosphate (NSD 1055); 4-Guanidinobutyrate; agmatine; Ca2+; canavanine (L-canavanine); D-Arg; guanidine; homoarginine; Mg2+; Orn; PCMB; polyamines; putrescine; pyridoxal; spermidine; spermine
KM: 0.03 mM for L-Arg
Source tissue: seedling (shotts of seedlings)
pH optimum: 7-7.5; 7

Smith, T.A.; Ng, W.Y. Determination and purification of arginine decarboxylase from oat seedlings (1979), Biochem. Soc. Trans., 7, 391-393.
Organisms: Avena sativa
Substrates and products: L-arginine -> agmatine + CO2
Source tissue: leaf; seedling

Rosenfeld, H.J.; Roberts, J. Arginine decarboxylase from a Pseudomonas species (1976), J. Bacteriol., 125, 601-607.
Organisms: Pseudomonas sp.
Natural substrates and products: L-Arg -> ? (constitutive enzyme)
Substrates and products: L-arginine -> agmatine + CO2
Cofactors: pyridoxal 5'-phosphate (required)
Metals and ions: Mg2+ (required)
Inhibitors (-): agmatine; canavanine (L-canavanine); D-Arg; EDTA; homoarginine; L-Lys; N5-Hydroxy-DL-Arg; Orn; PCMB (dithiothreitol prevents inhibition); polyamines; putrescine; spermidine
KM: 0.23 mM for L-Arg (pH 7.2); 0.26 mM for L-Arg (pH 8.1)
Specific activity: 0.113 µmol/min/mg
pH optimum: 8.1
pH range: 7.2-8.8 (pH 7.2: about 45% of maximal activity, pH 8.8: about 35% of maximal activity)

Ramakrishna, S.; Adiga, P.R. Arginine decarboxylase from Lathyrus sativus seedlings. Purification and properties (1975), Eur. J. Biochem., 59, 377-386.
Organisms: Lathyrus sativus
Substrates and products: L-arginine -> agmatine + CO2; L-Asp -> ? (2.6% of the activity with L-Arg); L-Glu -> ? (2.1% of the activity with L-Arg); L-Phe -> phenylethylamine + CO2 (1.4% of the activity with L-Arg); L-Pro -> ? (3.8% of the activity with L-Arg); L-Ser -> ? (4.4% of the activity with L-Arg)
Metals and ions: Mn2+ (0.1 mM increases activity by 35%. 0.01-0.1 mM, enhances activity. Inhibition at higher concentrations)
Inhibitors (-): 4-Bromo-3-hydroxybenzoyloxyamine dihydrogen phosphate; agmatine; Arcain; Ca2+; canavanine; citrulline; Co2+; Cu2+; D-Arg; Hg2+; iodoacetamide; Mn2+ (0.01-0.1 mM, enhances activity. Inhibition at higher concentrations); N-Carbamoylputrescine; NaBH4; NEM; Orn (L-Orn); p-hydroxymercuribenzoate; phenylhydrazine; putrescine; Semicarbazide; spermidine; spermine; Zn2+
KM: 1.73 mM for L-Arg
Specific activity: 1.495 µmol/min/mg
Localisation: cytosol
Source tissue: cotyledon; seedling
Subunits: hexamer (6 * 36000-36500, SDS-PAGE)
Molecular weight: 220000 Da (gel filtration)
pH optimum: 8.5
Temperature optimum: 45 °C
Temperature range: 37-45 °C (37°C: about 50% of maximal activity, 45°C: maximal activity)
Stability: dialysis against Cys causes irreversible inactivation; freeze-thawing or lyophilization inactivates
Storage: -20°C, labile, even in presence of 20% glycerol; 0-2°C, 70% loss of activity after 5 days

Wu, W.H.; Morris, D.R. Biosynthetic arginine decarboxylase from E. coli: Biosynthetic arginine decarboxylase from Escherichia coli (1973), J. Biol. Chem., 248, 1696-1699.
Organisms: Escherichia coli
Substrates and products: L-arginine -> agmatine + CO2
Subunits: effects of substrate, coenzyme, and positive and negative effectors on the enzyme structure

Boeker, E.A.; Snell, E.E. Arginine decarboxylase (Escherichia coli B) (1971), Methods Enzymol., 17B, 657-662.
Organisms: Escherichia coli, Escherichia coli B / ATCC 11303
Substrates and products: L-arginine -> agmatine + CO2 [Escherichia coli, Escherichia coli B / ATCC 11303]; L-Canavanine -> ? (40% of the activity with L-Arg) [Escherichia coli, Escherichia coli B / ATCC 11303]
Inhibitors (-): agmatine [Escherichia coli]; citrulline (L-citrulline) [Escherichia coli]; guanidine [Escherichia coli]; Guanidinoacetic acid [Escherichia coli]; L-2-Amino-3-guanidinopropanoate [Escherichia coli]; L-2-Amino-4-guanidinobutyrate [Escherichia coli]; L-2-amino-6-guanidinohexanoate [Escherichia coli]; L-2-Chloro-5-guanidinopentanoate [Escherichia coli]; L-2-Hydroxy-5-guanidinopentanoate [Escherichia coli]; L-Lys [Escherichia coli]; methylguanidine [Escherichia coli]; Orn (L-Orn) [Escherichia coli]; spermidine [Escherichia coli]; Urea [Escherichia coli]
KM: 0.65 mM for L-Arg [Escherichia coli]; 1.2 mM for L-canavanine [Escherichia coli]
Subunits: decamer (10 * 82000-96000, SDS-PAGE) [Escherichia coli]
Molecular weight: 820000 Da [Escherichia coli]
pH optimum: 5.2 [Escherichia coli]
Temperature optimum: 37-40 °C [Escherichia coli]

Blethen, S.L.; Boeker, E.A.; Snell, E.E. Arginine decarboxylase from Escherichia coli: Arginine decarboxylase from escherichia coli. I. Purification and specificity for substrates and coenzyme (1968), J. Biol. Chem., 243, 1671-1677.
Organisms: Escherichia coli, Escherichia coli B / ATCC 11303
Substrates and products: L-arginine -> agmatine + CO2 [Escherichia coli, Escherichia coli B / ATCC 11303]; L-Canavanine -> ? [Escherichia coli, Escherichia coli B / ATCC 11303]
Cofactors: pyridoxal 5'-phosphate (a formyl group of pyridoxal 5'-phosphate is bound to the 6-amino group of a Lys residue. Binds 10 mol of pyridoxal 5'-phosphate per mol of enzyme) [Escherichia coli]
Activators (+): 2-Norpyridoxal phosphate (reactivation of the apoenzyme) [Escherichia coli]; 6-Methylpyridoxal phosphate (reactivation of the apoenzyme) [Escherichia coli]
Inhibitors (-): 2-Nor-2-butylpyridoxal phosphate [Escherichia coli]; 5-Deoxypyridoxal [Escherichia coli]; agmatine [Escherichia coli]; beta-(2-Methyl-3-hydroxy-4-formylpyridine-5)-propionic acid [Escherichia coli]; citrulline [Escherichia coli]; guanidine [Escherichia coli]; Guanidinoacetic acid [Escherichia coli]; L-2-Amino-3-guanidinopropanoate [Escherichia coli]; L-2-amino-5-guanidinopentanoate [Escherichia coli]; L-2-amino-6-guanidinohexanoate [Escherichia coli]; L-2-Chloro-5-guanidinopentanoate [Escherichia coli]; L-2-Hydroxy-5-guanidinopentanoate [Escherichia coli]; L-Lys [Escherichia coli]; methylguanidine [Escherichia coli]; Orn (L-Orn) [Escherichia coli]; pyridoxal [Escherichia coli]; spermidine [Escherichia coli]; Urea [Escherichia coli]
KM: 0.65 mM for L-Arg [Escherichia coli]; 1.2 mM for L-canavanine [Escherichia coli]
Specific activity: 350-370 µmol/min/mg [Escherichia coli]; 410 µmol/min/mg [Escherichia coli]
pH optimum: 5.2 [Escherichia coli]
pH range: 3.5-7 (pH 3.5: about 50% of maximal activity, pH 7.0: 23% of maximal activity) [Escherichia coli]
Temperature optimum: 37-40 °C [Escherichia coli]
Temperature range: 20-50 °C (20°C: about 40% of maximal activity, 50°C: about 70% of maximal activity) [Escherichia coli]

Kierszenbaum, F.; Wirth, J.J.; McCann, P.P.; Sjoerdsma, A. Arginine decarboxylase inhibitors reduce the capacity of Trypanosoma cruzi to infect and multiply in mammalian host cells (1987), Proc. Natl. Acad. Sci. USA, 84, 4278-4282.
Organisms: Trypanosoma cruzi
Substrates and products: L-arginine -> agmatine + CO2
Inhibitors (-): (E)-alpha-Monofluoromethyl-3-4-dehydroarginine (irreversible inhibitor may have a potential application in chemotherapy against Trypanosoma cruzi infection); DL-alpha-difluoromethylarginine (irreversible inhibitor may have a potential application in chemotherapy against Trypanosoma cruzi infection); Monofluoromethylagmatine (irreversible inhibitor may have a potential application in chemotherapy against Trypanosoma cruzi infection)

Feirer, R.P.; Mignon, G.; Litvay, J.D. Arginine decarboxylase and polyamines required for embryogenesis in the wild carrot (1984), Science, 223, 1433-1435.
Organisms: Daucus carota
Natural substrates and products: L-Arg -> ? (enzyme is involved in synthesis of polyamines)
Substrates and products: L-arginine -> agmatine + CO2
Inhibitors (-): alpha-difluoromethylarginine
Source tissue: cell culture

Boecker, E.A. Arginine decarboxylase from Escherichia coli B: mechanism of dissociation from the decamer to the dimer (1978), Biochemistry, 17, 258-263.
Organisms: Escherichia coli
Substrates and products: L-arginine -> agmatine + CO2
Subunits: decamer (decamer dissociates in stages rather than all at once to a dimer); dimer (decamer dissociates in stages rather than all at once to a dimer)

Boeker, A.B. Kinetics of the decamer - dimer dissociation of arginine decarboxylase (1977), Biochem. Biophys. Res. Commun., 75, 179-185.
Organisms: Escherichia coli
Natural substrates and products: L-Arg -> ? (inducible enzyme)
Substrates and products: L-arginine -> agmatine + CO2
Inhibitors (-): Ag+
Subunits: decamer (decamer-dimer transition is sequential, occuring in five steps, two protons must ionize and two Na+ ions bind at each step); dimer (decamer-dimer transition is sequential, occuring in five steps, two protons must ionize and two Na+ ions bind at each step)

Le Rudulier, D.; Goas, G. Etude de l'activite de l'arginine decarboxylase dans les jeunes plantes de Glycine max privees de leurs cotyledons (1975), Phytochemistry, 14, 1723-1725.
Organisms: Glycine max
Natural substrates and products: L-Arg -> ? (higher activity in plants cultivated on ammonium chloride than in plants grown on nitrate)
Substrates and products: L-arginine -> agmatine + CO2
Inhibitors (-): Mn2+
pH optimum: 7

Boecker, E.A.; Fischer, E.H.; Snell, E. Arginine decarboxylase from Escherichia coli (1971), J. Biol. Chem., 246, 6776-6781.
Organisms: Escherichia coli
Substrates and products: L-arginine -> agmatine + CO2
Cofactors: pyridoxal 5'-phosphate (structure of the pyridoxal 5'-phosphate binding site: Ala-Thr-His-Ser-Thr-His-(pyridoxal 5'-phosphate)Lys-Leu-Leu-Asn-Ala-Leu-Ser-Gln-Ala-Ser-Tyr)

Malmberg, R.L.; Smith, K.E.; Bell, E.; Cellino, M.L. Arginine decarboxylase of oats is clipped from a precursor into two polypeptides found in the soluble enzyme (1992), Plant Physiol., 100, 146-152.
Organisms: Avena sativa
Substrates and products: L-arginine -> agmatine + CO2
Subunits: the full-length 66000 MW arginine decarboxylase polypeptide is synthesized and then cleaved to produce a 42000 MW polypeptide containing the original terminus and a 24000 polypeptide containing the original carboxyl terminus. Both of these are found in the enzyme and held together by disulfide bonds
Cloning: expression in Escherichia coli

Nam, K.H.; Lee, S.H.; Lee, J. Purification and characterization of arginine decarboxylase from soybean (Glycine max) hypocotyls (1997), Plant Cell Physiol., 38, 1150-1155.
Organisms: Glycine max
Substrates and products: L-arginine -> agmatine + CO2
Inhibitors (-): Ca2+ (100 mM, 90% decrease of activity); K+ (100 mM, 50% decrease of activity); Mg2+ (100 mM, 90% decrease of activity); Mn2+ (100 mM, 90% decrease of activity); Na+ (10 mM, 20% decrease of activity); putrescine; spermidine
KM: 0.0461 mM for L-Arg
Specific activity: 0.0096 µmol/min/mg
Source tissue: hypocotyl
Subunits: trimer (3 * 74000, SDS-PAGE)
Molecular weight: 74000 Da (3 * 74000, SDS-PAGE); 240000 Da (gel filtration)
pH optimum: 8 (Tris-HCl buffer)
Temperature optimum: 30-50 °C
Thermal stability: 50 °C (30 min, stable); 60 °C (10 min, 50% loss of activity); 70 °C (5 min, 95% loss of activity)

Reggiani, R. Purification and synthesis under anaerobic conditions of rice arginine decarboxylase (1994), Plant Cell Physiol., 35, 1245-1249.
Organisms: Oryza sativa
Substrates and products: L-arginine -> agmatine + CO2
Subunits: trimer (3 * 63000, SDS-PAGE)
Molecular weight: 63000 Da (3 * 63000, SDS-PAGE); 176000 Da (gel filtration)

Moore, R.C.; Boyle, S.M. Cyclic AMP inhibits and putrescine represses expression of the speA gene encoding biosynthetic arginine decarboxylase (1991), J. Bacteriol., 173, 3615-3621.
Organisms: Escherichia coli
Natural substrates and products: L-Arg -> ? (cAMP receptor protein controls arginine decarboxylase expression by inhibiting the activity of the enzyme indirectly and putrescine represses the gene at the level of transcription); L-Arg -> ? (the biosynthetic arginine decarboxylase is the first of two enzymes in a putrescine biosynthetic pathway)
Substrates and products: L-arginine -> agmatine + CO2

Li, G.; Regunathan, S.; Reis, D.J. Agmatine is synthesized by a mitochondrial arginine decarboxylase in rat brain (1995), Ann. N. Y. Acad. Sci., 763, 325-329.
Organisms: Rattus norvegicus
Substrates and products: L-arginine -> agmatine + CO2; L-Orn -> ?
Inhibitors (-): L-Gln; L-Lys; NG-methylarginine; NG-Nitroarginine; Orn (L-Orn); putrescine; spermidine; spermine
KM: 0.75 mM for L-Arg
Localisation: mitochondrion (highly if not exclusively associated with mitochondrial membrane)
Source tissue: brain
pH optimum: 8.3
Temperature optimum: 30 °C
Temperature range: 30-37 °C (30°C: maximal activity, 37°C: about 35% of maximal activity)

Rodriguez, B.R.; Carroll, D.W.; Mitchell, D.; Momany, C.; Hackert, M.L. Crystallization of biosynthetic arginine decarboxylase from Escherichia coli (1994), Acta Crystallogr. Sect. D, 50, 175-177.
Organisms: Escherichia coli
Substrates and products: L-arginine -> agmatine + CO2

Balasundaram, D.; Tyagi, A.K. Modulation of arginine decarboxylase activity from Mycobacterium smegmatis (1989), Eur. J. Biochem., 183, 339-345.
Organisms: Mycolicibacterium smegmatis, Mycolicibacterium smegmatis TMC 1546
Substrates and products: L-arginine -> agmatine + CO2 [Mycolicibacterium smegmatis, Mycolicibacterium smegmatis TMC 1546]
Cofactors: pyridoxal 5'-phosphate (dependent on) [Mycolicibacterium smegmatis]; pyridoxal 5'-phosphate (required for tetramer formation) [Mycolicibacterium smegmatis]
Inhibitors (-): agmatine [Mycolicibacterium smegmatis]; putrescine [Mycolicibacterium smegmatis]; spermidine [Mycolicibacterium smegmatis]
KM: 0.043 mM for L-Arg [Mycolicibacterium smegmatis]; 1.6 mM for L-Arg [Mycolicibacterium smegmatis]
Subunits: tetramer (4 * 58900, SDS-PAGE) [Mycolicibacterium smegmatis]
Molecular weight: 58900 Da (4 * 58900, SDS-PAGE) [Mycolicibacterium smegmatis]; 232000 Da (gel filtration) [Mycolicibacterium smegmatis]
pH optimum: 8.4 [Mycolicibacterium smegmatis]
Temperature optimum: 37 °C [Mycolicibacterium smegmatis]

Morrissey, J.; McCracken, R.; Ishidoya, S.; Klahr, S. Partial cloning and characterization of an arginine decarboxylase in the kidney (1995), Kidney Int., 47, 1458-1461.
Organisms: Rattus norvegicus
Natural substrates and products: L-Arg -> ? (agmatine production by the mitochondria could serve as a protective mechanism against cytotoxicity from excessive nitric oxide formation)
Substrates and products: L-arginine -> agmatine + CO2
Inhibitors (-): agmatine
Source tissue: kidney (cortex)

Das, S.; Bhaduri, T.J.; Bose, A.; Ghosh, B. Purification and partial characterization of arginine decarboxylase from Brassica campestris (1996), J. Plant Biochem. Biotechnol., 5, 123-126.
Organisms: Brassica rapa subsp. oleifera
Protein: cv B-9
Substrates and products: L-arginine -> agmatine + CO2
Inhibitors (-): agmatine; Ca2+; cadaverine; canavanine (L-canavanine); hydroxylamine; methylglyoxal-bis(guanylhydrazone); Na2-EDTA; putrescine; Pyridoxine-HCl; spermidine; spermine; urethane
KM: 0.00031 mM for L-Arg
Specific activity: 0.064 µmol/min/mg
Molecular weight: 240000 Da (gel filtration)
pH optimum: 8
Temperature optimum: 30 °C

Bernet, E.; Claparols, I.; Dondini, L.; Santos, M.A.; Serafini-Fracassini, D.; Torne, J.M. Changes in polyamine content, arginine and ornithine decarboxylases and transglutaminase activities during light/dark phases (of initial differentiation) in maize calluses and their chloroplasts (1999), Plant Physiol. Biochem., 37, 899-909.
Organisms: Zea mays
Substrates and products: L-arginine -> agmatine + CO2
Localisation: chloroplast
Source tissue: callus (activity is not affected by hormone deprivation)

Balbo, P.B.; Patel, C.N.; Sell, K.G.; Adcock, R.S.; Neelakantan, S.; Crooks, P.A.; Oliveira, M.A. Spectrophotometric and steady-state kinetic analysis of the biosynthetic arginine decarboxylase of Yersinia pestis utilizing arginine analogues as inhibitors and alternative substrates (2003), Biochemistry, 42, 15189-15196.
Organisms: Yersinia pestis
Substrates and products: L-arginine -> agmatine + CO2; L-canavanine -> N-(3-aminopropoxy)guanidine + CO2; L-N5-(iminoethyl)-ornithine -> N1-(2-iminoethyl)-butane-1,4-diamine + CO2; Ngamma-monomethyl-L-Arg -> N-(3-aminopropyl)-N'-methylguanidine + CO2
Inhibitors (-): agmatine; D-Arg; guanidine; L-arginine methyl ester; L-arginineamide; L-argininic acid; L-canavanine; L-homoarginine; methylguanidine; N-benzylguanidine; n-propylguanidine; Ngamma-methyl-D-arginine
Ki: 0.0206 mM for D-Arg (pH 7.5, 37°C); 0.168 mM for NG-methyl-D-arginine (pH 7.5, 37°C); 0.189 mM for L-arginine methyl ester (pH 7.5, 37°C); 0.327 mM for L-argininic acid (pH 7.5, 37°C); 0.427 mM for L-canavanine (pH 7.5, 37°C); 0.897 mM for L-argininamide (pH 7.5, 37°C); 1.4 mM for N-benzylguanidine (pH 7.5, 37°C); 1.53 mM for L-homoarginine (pH 7.5, 37°C); 1.93 mM for n-propylguanidine (pH 7.5, 37°C); 2.77 mM for agmatine (pH 7.5, 37°C); 3.09 mM for methylguanidine (pH 7.5, 37°C); 3.39 mM for guanidine (pH 7.5, 37°C)
KM: 0.163 mM for Ngamma-methyl-L-arginine (pH 7.5, 37°C); 0.2 mM for L-Arg (pH 7.5, 37°C); 0.233 mM for L-canavanine (pH 7.5, 37°C); 9.53 mM for L-N5-(iminoethyl)-ornithine (pH 7.5, 37°C)
kcat: 0.11 s-1 for L-canavanine (pH 7.5, 37°C); 0.419 s-1 for L-N5-(iminoethyl)-ornithine (pH 7.5, 37°C); 1.22 s-1 for Ngamma-methyl-L-arginine (pH 7.5, 37°C); 5.46 s-1 for L-Arg (pH 7.5, 37°C)

Zhu, M.Y.; Iyo, A.; Piletz, J.E.; Regunathan, S. Expression of human arginine decarboxylase, the biosynthetic enzyme for agmatine (2004), Biochim. Biophys. Acta, 1670, 156-164.
Organisms: Homo sapiens
Protein: AZIN2 (Q96A70)
Natural substrates and products: L-arginine -> agmatine + CO2 (biosynthesis of agmatine)
Substrates and products: L-arginine -> agmatine + CO2
Inhibitors (-): Ca2+ (1 mM); no inhibition by 1 mM alpha-difluoromethylornithine
Cloning: expression in COS-7 cells
Names used: ADC

Hernandez, S.; Schwarcz de Tarlovsky, S. Arginine decarboxylase in Trypanosoma cruzi, characteristics and kinetic properties (1999), Cell. Mol. Biol., 45, 383-391.
Organisms: Trypanosoma cruzi, Trypanosoma cruzi RA
Substrates and products: L-arginine -> agmatine + CO2 [Trypanosoma cruzi, Trypanosoma cruzi RA]
Cofactors: pyridoxal 5'-phosphate (absolute requirement) [Trypanosoma cruzi]
Metals and ions: Mg2+ (absolute requirement) [Trypanosoma cruzi]
Activators (+): dithiothreitol (absolute requirement) [Trypanosoma cruzi]; DL-alpha-difluoromethylornithine (activates) [Trypanosoma cruzi]
Inhibitors (-): DL-alpha-difluoromethylarginine [Trypanosoma cruzi]
KM: 5 mM for L-Arg (double reciprocal plot is biphasic with a Km-value of 10 mM at higher concentrations of L-Arg) [Trypanosoma cruzi]
Source tissue: epimastigote (enzyme activity is only present in the early stage of the parasite exponential growth, between 4 and 23 h of cultivation in presence of Arg, with a maximum at 14 h and disappears completely at the mid logarithmic phase. It is never detected during the stationary phase) [Trypanosoma cruzi]
pH optimum: 7.9 [Trypanosoma cruzi]
pH stability: 7.9 (maximal activity) [Trypanosoma cruzi]
Names used: ADC [Trypanosoma cruzi]

Sannazzaro, A.I.; Alvarez, C.L.; Menendez, A.B.; Pieckenstain, F.L.; Alberto, E.O.; Ruiz, O.A. Ornithine and arginine decarboxylase activities and effect of some polyamine biosynthesis inhibitors on Gigaspora rosea germinating spores (2004), FEMS Microbiol. Lett., 230, 115-121.
Organisms: Gigaspora rosea
Natural substrates and products: L-arginine -> agmatine + CO2 (arginine decarboxylase pathway participates in putescine biosynthesis)
Substrates and products: L-arginine -> agmatine + CO2
Source tissue: spore (germinating)

Graham, D.E.; Xu, H.; White, R.H. Methanococcus jannaschii uses a pyruvoyl-dependent arginine decarboxylase in polyamine biosynthesis (2002), J. Biol. Chem., 277, 23500-23507.
Organisms: Methanocaldococcus jannaschii
Natural substrates and products: L-arginine -> agmatine + CO2 (enzyme is involved in polyamine biosynthesis)
Substrates and products: L-arginine -> agmatine + CO2
Cofactors: the enzyme contains a reactive pyruvoyl group
Inhibitors (-): agmatine (1.4 mM, 50% inhibition); guanidine (5-10 mM, 50% inhibition); L-argininamide (5 mM, complete inhibition); L-arginine methyl ester (5 mM, complete inhibition); methylguanidine (5-10 mM, 50% inhibition); Urea (4 M, 80% inhibition)
KM: 4.7 mM for L-Arg (pH 6.0, 70°C); 7.1 mM for L-Arg (pH 6.0, 83°C)
kcat: 2.7 s-1 for L-Arg (pH 6.0, 83°C)
Specific activity: 2.1 µmol/min/mg
Post-translational modification: proteolytic modification (the enzyme is formed by self-cleavage of a proenzyme into a 5000 Da subunit and a 12000 Da subunit that contains a reactive pyruvoyl group)
Subunits: hexamer (3 * alpha 11000-13000 + 3 * beta 5000-7000, SDS-PAGE)
Molecular weight: 55900 Da (gel filtration)
pH optimum: 6
pH range: 5-8 (pH 5.0: about 60% of maximal activity, pH 8.0: about 60% of maximal activity)
Temperature optimum: 90 °C (activity increases up to)
Thermal stability: 121 °C (20 min, 50% loss of activity); 125 °C (30 min, 84% loss of activity)
Stability: enzyme resists proteolytic cleavage by trypsin, pepsin, carboxypeptidase A, or papain; enzyme retains full activity in presence of 1% w/v SDS at 70°C
Names used: PvlArgDC; pyruvoyl-dependent arginine decarboxylase

Regunathan, S.; Reis, D.J. Characterization of arginine decarboxylase in rat brain and liver: distinction from ornithine decarboxylase (2000), J. Neurochem., 74, 2201-2208.
Organisms: Rattus norvegicus
Substrates and products: L-arginine -> agmatine + CO2; L-Orn -> Putrescine + CO2
Inhibitors (-): Ca2+ (IC50: 0.8 mM); Co2+; no inhibition by DL-alpha-difluoromethylornithine
IC50: 0.8 mM for Ca2+ (IC50: 0.8 mM)
KM: 0.75 mM for L-Arg (pH 8.0, 30°C)
Localisation: mitochondrial membrane (most activity is associated with); no activity in cytosol
Source tissue: adrenal gland (about 5% of the activity in aorta); aorta (highest activity of all tissues tested); brain (about 40% of the activity in aorta); intestine (about 40% of the activity in aorta); kidney (about 85% of the activity in aorta); liver (about 75% of the activity in aorta); stomach (about 60% of the activity in aorta); testis (about 15% of the activity in aorta)
pH optimum: 8.3
Temperature optimum: 25 °C
Thermal stability: 20 °C (4 h, 80% loss of activity in mitochondrial/synaptosomal membranes of brain)
Stability: freeze-thawing or lyophilization completely inactivates
Storage: 4°C, 50% loss of activity after overnight storage of membrane suspension
Names used: ADC

Ruiz, O.A.; Bortolotti, C.; Masgrau, C.; Tiburcio, A.F.; Altabella, T. Molecular forms of arginine decarboxylase in oat leaves (2000), Physiol. Plant., 108, 370-375.
Organisms: Avena sativa
Protein: L. cv. Victory
Substrates and products: L-arginine -> agmatine + CO2
KM: 0.028 mM for L-Arg (66000 Da enzyme form); 0.029 mM for L-Arg (38000 Da enzyme form); 0.049 mM for L-Arg (23000 Da enzyme form); 0.48 mM for L-Arg (115000 Da enzyme form); 0.51 mM for L-Arg (195000 Da enzyme form)
Source tissue: leaf
Post-translational modification: proteolytic modification (the protein is synthesized as a 66000 Da precursor that is proteolytically processed into two polypeptides of 42000 and 24000 da)
Molecular weight: 23000 Da (presence of 5 different enzymatic active and immunoreactive molecular forms of ADC with MW of 195000 Da, 115000 Da, 66000 Da, 38000 Da and 23000 Da, gel filtration); 38000 Da (presence of 5 different enzymatic active and immunoreactive molecular forms of ADC with MW of 195000 Da, 115000 Da, 66000 Da, 38000 Da and 23000 Da, gel filtration); 66000 Da (presence of 5 different enzymatic active and immunoreactive molecular forms of ADC with MW of 195000 Da, 115000 Da, 66000 Da, 38000 Da and 23000 Da, gel filtration); 115000 Da (presence of 5 different enzymatic active and immunoreactive molecular forms of ADC with MW of 195000 Da, 115000 Da, 66000 Da, 38000 Da and 23000 Da, gel filtration); 195000 Da (presence of 5 different enzymatic active and immunoreactive molecular forms of ADC with MW of 195000 Da, 115000 Da, 66000 Da, 38000 Da and 23000 Da, gel filtration)